LY6K (Homo sapiens): relations recorded in Comparative Toxicogenomics Database
Gene-to-gene relations here were derived automatically, often by joining two papers through a shared chemical. They need not mean that one gene acts on the other.

LY6K has its expression controlled by INS [PMID 28628672]; NOG [PMID 27188386].
LY6K is affected by 3-isobutyl-1-methyl-7H-xanthine [PMID 28628672]; 4,4'-sulfonyldiphenol [PMID 28628672]; CH-223191 [PMID 28655636]; Lactic Acid [PMID 30851411]; N(alpha)-methyl-L-tryptophan [PMID 31054353]; S-(1,2-dichlorovinyl)-L-cysteine [PMID 35811015]; aldehyde [PMID 25014914]; all-trans-retinoic acid [PMID 23830798]; aristolochic acid A [PMID 33212167]; benzo[a]pyrene [PMID 20064835, 22316170, 27901495]; benzo[a]pyrene diol epoxide I [PMID 19150397]; bisphenol A [PMID 28628672, 31601247]; bisphenol F [PMID 28628672]; butanal [PMID 26079696]; cadmium atom [PMID 31738976]; crocidolite asbestos [PMID 18687144]; crotonaldehyde [PMID 20471460]; dexamethasone [PMID 28628672]; dorsomorphin [PMID 27188386]; formaldehyde [PMID 27664576]; indometacin [PMID 28628672]; lipopolysaccharide [PMID 35811015]; mercury dibromide [PMID 26272509, 27188386]; methylmercury chloride [PMID 28001369]; pentanal [PMID 26079696].
LY6K is affected by phenethyl isothiocyanate [PMID 26678675]; phenylmercury acetate [PMID 26272509, 27188386]; poly(ethylene glycol) [PMID 24888373]; propanal [PMID 26079696]; silicon dioxide [PMID 25895662]; trichostatin A [PMID 24935251]; valproic acid [PMID 23527032, 29154799].